MNXR196094: hydroxycinnamoyl-CoA:anthocyanidin 3,5-diglucoside 5-O-glucoside-6'''-O-hydroxycinnamoyltransferase

Reaction: Delphinidin 3-glucoside 5-caffoyl-glucoside (MNXM1363759) + CoA (MNXM727276) = (E)-caffeoyl-CoA (MNXM1369521) + Delphin (MNXM1371156)
Mass and charge balanced.
EC numbers: 2.3.1.153 (anthocyanin 5-(6'''-hydroxycinnamoyltransferase))

The same reaction in each source database:
- ModelSEED rxn07734 (hydroxycinnamoyl-CoA:anthocyanidin 3,5-diglucoside 5-O-glucoside-6'''-O-hydroxycinnamoyltransferase; 5-O-glucoside-6'''-O-hydroxycinnamoyltransferase; R07944; hydroxycinnamoyl-CoA:anthocyanidin 3,5-diglucoside): Caffeoyl-CoA + Delphin = CoA + Delphinidin 3-glucoside 5-caffoyl-glucoside
- ModelSEED rxn24710 (RXN-8233.c): Caffeoyl-CoA + Delphin = CoA + delphinidin 3-O-glucosyl-5-O-caffeoylglucoside
